Peroxisomal PEX13-PEX14 docking complex
Organism: Drosophila melanogaster
Complex Portal accession: CPX-10001
Also called: Peroxisomal docking and translocation complex

Facilitates the peroxoisomal-membrane docking of cargo-loaded, peroxisomal targeting signal type 1 (PTS1) and PTS2 proteins. Proteins designated for peroxisomes are synthezised on cytosolic ribosomes and are recognised by the receptor PEX5 (O46085) via their PTS1 or PEX7 (Q9VSN7) via their PTS2 The receptor-cargo-complex bind to the docking-complex at the peroxisomal membrane. It is assumed that the binding between the docking complex and cargo-loaded receptors leads to the formation of a transient pore.

Properties: Upon cargo binding, PEX5 exposes an intrinsically disordered region (IDR), which interacts with PEX13 and PEX14.. PEX13 contains a series of conserved Tyr-Gly (YG) repeats within its own IDR. The YG domains of multiple PEX13 molecules of opposite transmembrane orientations may form a meshwork in the peroxisomal membrane resulting in an aqueous conduit through which PEX5 could deliver folded proteins into peroxisomes. Alternatively, PEX5-cargo protein complexes could phase separate with PEX13 or PEX14 through interactions between their IDRs to form condensates that create conduits for cargo release into the peroxisome matrix.

Gene Ontology: protein import into peroxisome matrix, docking (GO:0016560); peroxisomal membrane (GO:0005778); peroxisomal importomer complex (GO:1990429)

Components:
1. Pex13 (UniProt Q7JRD4)
2. Pex14 (UniProt Q9VPB8)

Evidence: biological system reconstruction evidence based on inference from background scientific knowledge used in manual assertion (ECO:0005547)
References: PMID 22758915